MNXR206246: reaction in the MetaNetX namespace

Reaction: 1-Octadeca-Trienoylglycerophosphocholine, Sn1-Lpc (18:3, Delta 9, 12, 15) (MNXM1560705) [side 1] + H(+) (MNXM1) [side 2] + ADP (MNXM40333) [side 2] + phosphate (MNXM9) [side 2] = 1-Octadeca-Trienoylglycerophosphocholine, Sn1-Lpc (18:3, Delta 9, 12, 15) (MNXM1560705) [side 2] + ATP (MNXM3) [side 2] + H2O (WATER) [side 2]
Mass and charge balanced. Transport between compartments.
Compounds:
- 1-Octadeca-Trienoylglycerophosphocholine, Sn1-Lpc (18:3, Delta 9, 12, 15) (MNXM1560705; vmhM:pcholn183_hs), C26H49NO7P, charge 1, SMILES CCC=CCC=CCC=CCCCCCCCC(=O)OCC(O)COP(=O)(O)OCC[N+](C)(C)C
- H(+) (MNXM1; mnx:PROTON), H, charge 1, SMILES [H+]
- ADP (MNXM40333; chebi:456216), C10H12N5O10P2, charge -3, SMILES NC1=NC=NC2=C1N=CN2[C@@H]1O[C@H](COP(=O)([O-])OP(=O)([O-])[O-])[C@@H](O)[C@H]1O
- phosphate (MNXM9; chebi:43474), HO4P, charge -2, SMILES [H]OP(=O)([O-])[O-]
- ATP (MNXM3; chebi:30616), C10H12N5O13P3, charge -4, SMILES NC1=NC=NC2=C1N=CN2[C@@H]1O[C@H](COP(=O)([O-])OP(=O)([O-])OP(=O)([O-])[O-])[C@@H](O)[C@H]1O
- H2O (WATER; mnx:WATER), H2O, charge 0, SMILES [H]O[H]

The same reaction in each source database:
- VMH PCHOLN183_HSABCt: Water [cytosol] + ATP [cytosol] + 1-Octadeca-Trienoylglycerophosphocholine, Sn1-Lpc (18:3, Delta 9, 12, 15) [cytosol] => h [cytosol] + ADP [cytosol] + hydrogenphosphate [cytosol] + 1-Octadeca-Trienoylglycerophosphocholine, Sn1-Lpc (18:3, Delta 9, 12, 15) [extracellular]
